MNXR123682: RXN66-162.c

Reaction: UDP (MNXM1102128) + H(+) (MNXM1) + trans-3-hydroxycotinine-glucuronide (MNXM732676) = UDP-alpha-D-glucuronate (MNXM1104890) + trans-3-hydroxycotinine (MNXM56870)
Mass and charge balanced.
Compounds:
- UDP (MNXM1102128; chebi:58223), C9H11N2O12P2, charge -3, SMILES O=C1C=CN([C@@H]2O[C@H](COP(=O)([O-])OP(=O)([O-])[O-])[C@@H](O)[C@H]2O)C(=O)N1
- H(+) (MNXM1; mnx:PROTON), H, charge 1, SMILES [H+]
- trans-3-hydroxycotinine-glucuronide (MNXM732676; metacycM:CPD-2752), C16H19N2O8, charge -1, SMILES CN1C(=O)[C@H](O[C@H]2O[C@H](C(=O)[O-])[C@@H](O)[C@H](O)[C@H]2O)C[C@H]1C1=CN=CC=C1
- UDP-alpha-D-glucuronate (MNXM1104890; chebi:58052), C15H19N2O18P2, charge -3, SMILES O=C1C=CN([C@@H]2O[C@H](COP(=O)([O-])OP(=O)([O-])O[C@H]3O[C@H](C(=O)[O-])[C@@H](O)[C@H](O)[C@H]3O)[C@@H](O)[C@H]2O)C(=O)N1
- trans-3-hydroxycotinine (MNXM56870; chebi:71182), C10H12N2O2, charge 0, SMILES CN1C(=O)[C@H](O)C[C@H]1C1=CN=CC=C1
EC numbers: 2.4.1.17 (glucuronosyltransferase)

The same reaction in each source database:
- MetaCyc RXN66-162: UDP-alpha-D-glucuronate + trans-3'-hydroxycotinine => trans-3-hydroxycotinine-glucuronide + UDP + H+
- ModelSEED rxn26817 (RXN66-162.c): UDPglucuronate + trans-3'-hydroxycotinine = UDP + trans-3-hydroxycotinine-glucuronide
